Category: interferon receptor
Organism: Homo sapiens
Source: CellPhoneDB, functional category of intercellular communication
Parent category: receptor

Members (5):
- IFNAR1, IFNAR2, IFNGR1, IFNGR2, IFNLR1